# mmu-miR-5114

Organism: Mus musculus
Source: miRTarBase
Content: experimentally tested microRNA to target interactions; genes are those of the organism named

Weak evidence from HITS-CLIP, PMID 19536157 (1):
- Madd (MAP-kinase activating death domain)

Weak evidence from HITS-CLIP, PMID 21258322 (22):
Arhgef39, Armc2, Ccdc78, Cdc14b, Chrna1, Dync1li2, Efr3b, Ggps1, Glrx2, H2-T24, Ikbkg, Matcap1, Nanog, Padi2, Ppp1r16b, Rnf150, Sgo2a, Slc35d2, Slc4a7, Svopl, T2, Xpo7

Weak evidence from HITS-CLIP, PMID 23142080 (3):
- Cspg4 (chondroitin sulfate proteoglycan 4)
- Mtf1 (metal response element binding transcription factor 1)
- Ncbp3 (nuclear cap binding subunit 3)

Weak evidence from HITS-CLIP, PMID 23597149 (2):
- Paxip1 (PAX interacting (with transcription-activation domain) protein 1)
- Rmnd5a (required for meiotic nuclear division 5 homolog A)

Weak evidence from HITS-CLIP, PMID 25083871 (9):
- Cd63 (CD63 antigen)
- Cmtm6 (CKLF-like MARVEL transmembrane domain containing 6)
- Cpeb3 (cytoplasmic polyadenylation element binding protein 3)
- Fam161b (family with sequence similarity 161, member B)
- Nav2 (neuron navigator 2)
- Prtg (protogenin)
- Sec23ip (Sec23 interacting protein)
- Srrm4 (serine/arginine repetitive matrix 4)
- Zfp113 (zinc finger protein 113)
